Sesquiterpenes
Cricetulus griseus, Comparative Toxicogenomics Database, MeSH D012717

Interactions in context:
- Sesquiterpenes analog binds to and affects the activity of ABCB1 protein (PMID 15466210)
- Sesquiterpenes analog inhibits the reaction [ABCB1 protein affects the transport of Colchicine] (PMID 15466210)
- Sesquiterpenes analog inhibits the reaction [ABCB1 protein affects the transport of tetramethylrosamine] (PMID 15466210)
